Organism: Homo sapiens
Source: HGNC, mainclass

Members (40):
- AGER, ALCAM, BCAM, BTN1A1, BTN2A1, BTN2A2, BTN3A1, BTNL2, CADM1, CADM2, CADM3, CADM4, CD2, CD200R1, CD200R1L, CD22, CD274, CD276, CD4, CD80, CRTAM, ICOSLG, KIRREL1, KIRREL2, KIRREL3, MAG, MCAM, NECTIN1, NECTIN2, NECTIN3, NECTIN4, NPHS1, PVR, SIGLEC1, SIGLEC10, SIGLEC11, SIGLEC12, SIGLEC16, TMEM25, VCAM1

Category: C2-set domain containing